BetI regulon
Klebsiella pneumoniae subsp. pneumoniae MGH 78578, RegPrecise 3

Biological process: Glycine betaine synthesis
Effector: Choline
Regulator family: TetR
Regulator locus tag: KPN_00586
Regulog: BetI - Enterobacteriales
Regulator type: Transcription factor
Regulation mode: repressor
Size: 4 genes in 2 operons
Method: comparative genomics reconstruction; positions are relative to the first gene's start codon

Regulated operons:
- betT. Site: TTGATTGGACGTTCAATATA at -82 (score 6.7). Genes: betT (KPN_00587): choline transporter of high affinity.
- betI-betB-betA. Site: TATATTGAACGTCCAATCAA at -48 (score 6.6). Genes: betI (KPN_00586): transcriptional regulator of glycine betaine synthesis; betB (KPN_00585): betaine aldehyde dehydrogenase, NAD-dependent; betA (KPN_00584): choline dehydrogenase.
